MNXR156504: Lipopolysaccharide with a short O-antigenconsisting of 15 repeat unitsgroup O:39 export

Reaction: Periplasmic lipopolysaccharide group O:39 with a short O antigen polysaccharide [side 1] = Periplasmic lipopolysaccharide group O:39 with a short O antigen polysaccharide [side 2]
Mass and charge balanced. Transport between compartments.
Compounds:
- Periplasmic lipopolysaccharide group O:39 with a short O antigen polysaccharide (MNXM1092118; biggM:LPS39_ST)

The same reaction in each source database:
- BiGG EX_LPS39_ST_e (Lipopolysaccharide with a short O-antigenconsisting of 15 repeat unitsgroup O:39 export): Periplasmic lipopolysaccharide group O:39 with a short O antigen polysaccharide [model boundary] = Periplasmic lipopolysaccharide group O:39 with a short O antigen polysaccharide [extracellular]
- BiGG LPS39TST (Lipopolysaccharide with a short O-antigen consisting of 15 repeat units group O:39 lpt translocase via ATP binding cassette): Periplasmic lipopolysaccharide group O:39 with a short O antigen polysaccharide [extracellular] = Periplasmic lipopolysaccharide group O:39 with a short O antigen polysaccharide [periplasm]
